DNAJC8: pathway-derived functional interactions
Reactome functional interaction network. Organism: Homo sapiens.

- DNAJC8 is acted on by [catalysis, same complex, shared input] DDX5, DHX9, FUS, GTF2F1, GTF2F2, HNRNPA1, HNRNPA2B1, HNRNPA3, HNRNPC, HNRNPD, HNRNPF, HNRNPH1, HNRNPH2, HNRNPK, HNRNPL, HNRNPM, HNRNPR, HNRNPU, HTATSF1, NCBP1, NCBP2, PCBP1, PCBP2, POLR2A, POLR2B, POLR2C, POLR2D, POLR2E, POLR2F, POLR2G, POLR2H, POLR2I, POLR2J, POLR2K, POLR2L, PRPF40A, PTBP1, RBM10, RBM25, RBM39, RBMX, SNRNP70, SNRPA, SNRPB, SNRPC, SNRPD1, SNRPD2, SNRPD3, SNRPE, SNRPF, SNRPG, SRRM2, SRRT, SRSF1, SRSF10, SRSF11, SRSF12, SRSF2, SRSF3, SRSF4, SRSF5, SRSF6, SRSF7, SRSF8, SRSF9, SUGP1, TRA2B, U2AF1, U2AF1L4, U2AF2, YBX1.
- DNAJC8 is acted on by [catalysis, shared input] LUC7L3, RBM7, SF1.
- DNAJC8 is functionally linked, without direction, to [same complex, shared input] ALYREF, CCAR1, CDC40, CHERP, DDX23, DDX42, DDX46, DHX15, EFTUD2, PHF5A, PPP1R8, PRPF6, PRPF8, PUF60, RBM17, RBM5, SF3A1, SF3A2, SF3A3, SF3B1, SF3B2, SF3B3, SF3B4, SF3B5, SF3B6, SMNDC1, SNRNP200, SNRNP40, SNRPA1, SNRPB2, SNRPN, SRRM1, TCERG1, TXNL4A, U2SURP.
- DNAJC8 is functionally linked, without direction, to [same complex] AQR, BCAS2, BUD31, CD2BP2, CDC5L, CLP1, CPSF1, CPSF2, CPSF3, CPSF4, CPSF6, CPSF7, CRNKL1, CSTF1, CSTF2, CSTF2T, CSTF3, CTNNBL1, CWC15, CWC22, CWC25, CWC27, DHX16, DHX38, EIF4A3, ELAVL1, ELAVL2, FIP1L1, GPKOW, HNRNPA0, HNRNPUL1, HSPA8, ISY1, NUDT21, PABPN1, PAPOLA, PCF11, PLRG1, PPIE, PPIL1, PQBP1, PRCC, PRPF19, RBM22, RNPS1, SNW1, SYMPK, WBP11, WDR33, XAB2.
- DNAJC8 is functionally linked, without direction, to [shared input] DDX39B, IK, LSM2, LSM3, LSM4, LSM5, LSM6, LSM7, LSM8, MTREX, PPIH, PRP4K, PRPF3, PRPF31, PRPF4, RBM42, SART1, SMU1, SNRNP27, SNU13, USP39.